Subunit: SCRIB
Organism: Homo sapiens

Complexes listed under this subunit:
- SCRIB, DLG1 [KEGG-MEDICUS]
- DLG1, SCRIB [KEGG-MEDICUS]
- SCRIB, TMIGD1 [PDB; PDB:8cd3]
- SCRIB, ARHGEF26 [PDB; PDB:6mye]
- PTH1R, SCRIB [PDB; PDB:8bj0, PDB:8bia]
- MCC x2, SCRIB x2 [PDB; PDB:6mtv, PDB:6mtu]
- SCRIB-LGL2 complex: SCRIB, LLGL2 [CORUM; PMID 16791850]
- SCRIB-LGL2 complex: SCRIB, LLGL2 [Compleat; PMID 16791850]
- SCRIB-VANGL2 complex: SCRIB, VANGL2 [Compleat; PMID 16791850]
- SCRIB-GIT1-ARHGEF7 complex: ARHGEF7, SCRIB, GIT1 [CORUM; PMID 15182672]
- SCRIB-NOS1AP-VANGL1 complex: NOS1AP, SCRIB, VANGL1 [CORUM; PMID 22179838]
- SCRIB x2 [PDB; PDB:5vwi, PDB:6ms1, PDB:4wyu, PDB:5vwk, PDB:7qsb, PDB:7jo7]
- Scrib-beta-PIX-GIT1 complex: SCRIB, ARHGEF7, GIT1 [Compleat; PMID 15182672]
- SCRIB-GIT1-ARHGEF7-PAK1 complex: PAK1, ARHGEF7, SCRIB, GIT1 [CORUM; PMID 22179838, 18716323]
- Scrib-beta-PIX-GIT1 complex: SCRIB, ARHGEF7, GIT2, ARHGEF6, LRRC1, GIT1 [Compleat; PMID 15182672]
- SCRIB-VANGL2 complex: SCRIB x2, VANGL2 x2 [CORUM, PDB; PMID 16791850; PDB:6xa8, PDB:6xa6, PDB:6xa7]
- Scribble_complex_DLG2-LLGL2_variant: SCRIB, DLG2, LLGL2 [ComplexPortal, SIGNOR; PMID 23397623, 14755292, 32411799]
- Scribble_complex_DLG3-LLGL2_variant: SCRIB, LLGL2, DLG3 [ComplexPortal, SIGNOR; PMID 23397623, 14755292, 32411799]
- Scribble_complex_DLG4-LLGL2_variant: DLG4, SCRIB, LLGL2 [ComplexPortal, SIGNOR; PMID 23397623, 14755292, 32411799]
- Scribble_complex_DLG5-LLGL2_variant: SCRIB, LLGL2, DLG5 [ComplexPortal, SIGNOR; PMID 28169360, 23397623, 14755292, 32411799]
- Scribble_complex_DLG3-LLGL1_variant: SCRIB, LLGL1, DLG3 [ComplexPortal, SIGNOR; PMID 32411799, 23397623, 14755292, 32697665]
- Scribble_complex_DLG4-LLGL1_variant: DLG4, SCRIB, LLGL1 [ComplexPortal, SIGNOR; PMID 32411799, 23397623, 14755292, 32697665]
- Scribble_complex_DLG2-LLGL1_variant: SCRIB, LLGL1, DLG2 [ComplexPortal, SIGNOR; PMID 32411799, 23397623, 14755292, 32697665]
- Scribble_complex_DLG1-LLGL1_variant: DLG1, SCRIB, LLGL1 [ComplexPortal, SIGNOR; PMID 32411799, 23397623, 14755292, 32697665]
- Scribble cell polarity complex, DLG1-LLGL2-SCRIB variant: DLG1, SCRIB, LLGL2 [ComplexPortal; PMID 23397623, 14755292, 32411799]
- Scribble_complex_DLG5-LLGL1_variant: SCRIB, LLGL1, DLG5 [ComplexPortal, SIGNOR; PMID 32411799, 28169360, 32697665, 14755292, 23397623]